Organism: Homo sapiens

Causal relations, from stimulus to outcome:
1. RB1 (Retinoblastoma-associated protein) down-regulates Proliferation (phenotype) (indirect).
  Evidence (PMID 21524151; Homo sapiens): Consistent with this, the magnitude of the response (i.e. the fraction of cells undergoing arrest) appears to diminish the closer the cells are to the time of S-phase entry. The existence of a time gap between full pRb phosphorylation and S-phase entry is also consistent with the notion that E2F, once released from pRb, transcriptionally activates factors needed for S-phase entry, a process which likely requires a significant amount of time.
2. PIM1 (Serine/threonine-protein kinase pim-1) down-regulates FOXO (protein family) [nuclear factor] by phosphorylation at Ser253 (APRRRAVsMDNSNKY).
  Evidence (PMID 18593906; Homo sapiens): Pim-mediated phosphorylation and inactivation of forkhead transcription factors, foxo1a and foxo3a, was involved in the transcriptional repression of the p27(kip1) gene.
3. PIM1 stabilizes CDKN1A by phosphorylation at Thr145 (QGRKRRQtSMTDFYH).
  Evidence (PMID 20307683; Homo sapiens): Pim-2 phosphorylation of p21(cip1/waf1) enhances its stability and inhibits cell proliferation in hct116 cellshere we demonstrate that like pim-1, pim-2 also phosphorylates the cell cycle inhibitor p21(cip1/waf1) (p21) on thr145 in vitro and in vivo
4. PIM1 stabilizes MDM2 by phosphorylation at Ser166 (SSRRRAIsETEENSD).
  Evidence (PMID 18467333; Homo sapiens): Additionally, the pim kinases phosphorylate mdm2 in vitro and in cultured cells at ser166 and ser186, two previously identified targets of other signaling pathways, including akt.
5. PIM1 up-regulates the activity of MYC [nuclear factor] by phosphorylation.
  Evidence (PMID 25280219; Homo sapiens): FLT3-ITD kinase may regulate c-MYC through STAT5-induced enhancement of PIM kinases (Choudhary et al., 2009), which can modulate c-MYC stability and activity via phosphorylation (van der Lugt et al., 1995s). This is supported by the observation that FLT3-ITD CD34+ cells showed higher PIM activity compared to cells expressing FLT3-WT, indicated by increased expression of the PIM targets including p-BAD (Ser112), p-4EBP1 (Thr37/46), and p-c-MYC (Ser62) (Figure 6C); and by the observation that siRNA-mediated inhibition of PIM1, but not PIM2, expression resulted in significantly decreased p-c-MYC (Ser62), c-MYC, and SIRT1 expression in MV4-11 cells
6. CTNNB1 (Catenin beta-1) up-regulates Proliferation (phenotype) (indirect).
  Evidence (PMID 18697834; Homo sapiens): we showed that β-catenin, a key component of the canonical Wnt-signalling cascade, is present in quiescent satellite cells in the inactive form, but subsequently becomes activated following satellite-cell activation. This observation suggests that the proliferation initiated by the Wnt-signalling cascade does not have to rely on transcription of β-catenin, but rather on activation of this protein, which is already present within the quiescent satellite cells.
7. CDKN1A (Cyclin-dependent kinase inhibitor 1) down-regulates the activity of CyclinE/CDK2 (complex) by binding.
  Evidence (PMID 11154267; Homo sapiens, MCF-7 cell): Overexpression of p16INK4a in cells with functional pRb results in inhibition of both Cdk4- and Cdk6-associated kinase activity and pRb phosphorylation, with subsequent cell cycle arrest (46, 50). In addition, inhibition of D cyclin-Cdk4 complex formation by p16INK4a prevents sequestration of p21Cip1 and p27Kip1 by these complexes in early G1, leading to suppression of cyclin E-Cdk2 activity
8. STAT3 (Signal transducer and activator of transcription 3) up-regulates Proliferation (phenotype) (indirect).
  Evidence (PMID 25194572; Homo sapiens, satellite cell): STAT3 signaling controls satellite cell expansion and skeletal muscle repair
9. NOTCH1 (Neurogenic locus notch homolog protein 1) increases the expression of MYC [nuclear factor] by transcriptional regulation (indirect).
  Evidence (PMID 16847353; Homo sapiens, T-lymphocyte, leukemia cell, lymphoma cell): We identified c-myc as a direct target of notch1
10. MAPKAPK2 (MAP kinase-activated protein kinase 2) up-regulates CREB1 [nuclear factor] by phosphorylation at Ser119 (EILSRRPsYRKILND).
  Evidence (PMID 17389598; Homo sapiens): Neverthless, some transcription factors, such as e47, er81, srf and creb are also phosphorylated by mk2.
11. MDM2 (E3 ubiquitin-protein ligase Mdm2) destabilizes TP53 [nuclear factor] by ubiquitination.
  Evidence (PMID 23150757; Homo sapiens): Dual Roles of MDM2 in the Regulation of p53: Ubiquitination Dependent and Ubiquitination Independent Mechanisms of MDM2 Repression of p53 Activity
  Evidence (PMID 10935507; Homo sapiens): Many posttranslational modifications of p53, such as phosphorylation, dephosphorylation, acetylation and ribosylation, have been shown to occur following cellular stress. Some of these modifications may activate the p53 protein, interfere with MDM2 binding and/or dictate cellular localization of p53.
  Evidence (PMID 22337874; Homo sapiens): The E3 ubiquitin ligase, MDM2, uses a dual-site mechanism to ubiquitinate and degrade the tumor suppressor protein p53, involving interactions with the N-terminal hydrophobic pocket and the acidic domain of MDM2.
12. PTPN11 (Tyrosine-protein phosphatase non-receptor type 11) up-regulates the activity of KRAS by dephosphorylation at Tyr32 (QNHFVDEyDPTIEDS).
  Evidence (PMID 26617336; Homo sapiens, HEK-293 cell): Here we identify SHP2 as the ubiquitously expressed tyrosine phosphatase that preferentially binds to and dephosphorylates Ras to increase its association with Raf and activate downstream proliferative Ras/ERK/MAPK signalling.
13. GRB10 (Growth factor receptor-bound protein 10) up-regulates the activity of PI3K (complex) by binding.
  Evidence (PMID 23246379; Mus musculus, BA/F3 cell): Grb10 transduces signal from FLT3 by direct interaction with p85 and Ba/F3-FLT3-ITD cells expressing Grb10 exhibits higher STAT5 activation
14. mTORC2 (complex: MTOR, EEF1A1, PRR5, RICTOR, DEPTOR, MLST8) up-regulates MYC [nuclear factor] (indirect).
  Evidence (PMID 24856037; Homo sapiens): MTORC1 and mTORC2 converge on c-Myc to control metabolic reprogramming in cancer. mTORC1 and mTORC2 conspire to link growth factor receptor–PI3K signaling with c-Myc-dependent metabolic reprogramming by controlling both c-Myc levels and activity
15. mTORC2 (complex) up-regulates the activity of AKT (protein family) by phosphorylation at Ser473 (RPHFPQFsYSASGTA).
  Evidence (PMID 15718470; Homo sapiens, HT-29 cell, A-549 cell): The rictor-mtor complex directly phosphorylated akt/pkb on ser473 in vitro and facilitated thr308 phosphorylation by pdk1
16. ERK1/2 (protein family: MAPK3, MAPK1) down-regulates the activity of GSK3B by phosphorylation at Ser9 (SGRPRTTsFAESCKP).
  Evidence (PMID 28646232; Mus musculus, MEF cell): We demonstrate that insulin-mediated activation of ERK1/2 results in phosphorylation of GSK3β at S9 independently of Akt/mTORC1 activity in Tsc2 null mouse embryonic fibroblasts. In addition, we show that inhibition of ERK1/2 rescues GSK3β activity and restores protein synthesis in Tsc2 −/− MEFs to normal levels
17. ERK1/2 (protein family) up-regulates PARP1 [nuclear factor] by phosphorylation at Thr373 (AATPPPStASAPAAV).
  Evidence (PMID 16627622; Homo sapiens, neuron, brain): Parp1 phosphorylation by erk1/2 is required for maximal parp-1 activation after dna damage. S372a and t373a mutations impaired parp-1 activation.
18. ERK1/2 (protein family) stabilizes MYC [nuclear factor] by phosphorylation at Ser62 (LLPTPPLsPSRRSGL).
  Evidence (PMID 11018017; Rattus norvegicus, embryonic fibroblast): Phosphorylation of Ser 62 is required for Ras-induced stabilization of Myc, likely mediated through the action of ERK.
19. ERK1/2 (protein family) up-regulates AP1 (complex) [nuclear factor] by phosphorylation at Thr325 (TELEPLCtPVVTCTP), Thr331 (CTPVVTCtPSCTAYT), Ser374 (PSSDSLSsPTLLAL), Thr232 (GGLPEVAtPESEEAF).
  Evidence (PMID 12972619; Homo sapiens): In a previous study we have observed that exposure of nih 3t3 cells to pdgf or serum leads to c-fos phosphorylation by erk on specific residues, thr232, thr325, thr331, and ser374, within the cooh-terminal c-fos tad we have recently shown that erk phosphorylates multiple residues within the carboxylterminal transactivation domain (tad) of c-fos, thus resulting in its increased transcriptional activity.
  Evidence (PMID 7816602; Homo sapiens): Phosphorylation of the c-fos and c-jun hob1 motif stimulates its activation capacity here we show that the hob1-containing activation domain of c-fos is stimulated by ha-ras in vivo and phosphorylated by a map kinase family member in vitro and that mutating t232 to ala abolishes both functions.
20. ERK1/2 (protein family) stabilizes BCL2 by phosphorylation at Thr74 (ARTSPLQtPAAPGAA), Ser87 (AAAGPALsPVPPVVH).
  Evidence (PMID 10669763; Homo sapiens, HeLa cell): The results of this study reveal the following novel findings: destruction of the three putative MAP kinase sites at positions 56, 74, and 87 results in ubiquitination and subsequent degradation of the protein. Progressive inactivation of these MAP kinase sites revealed that Bcl-2 stability is mainly regulated by phosphorylation at Thr74 and Ser87, with Ser87 phosphorylation playing a predominant role. TNF-α or the MAP kinase-specific inhibitor PD98059 diminishes Ser87 phosphorylation of Bcl-2 in vivo, while activated ERK2 induces phosphorylation of Bcl-2 in vivo and in vitro.
21. ERK1/2 (protein family) down-regulates the activity of STK11 by phosphorylation at Ser428 (SSKIRRLsACKQQ).
  Evidence (PMID 25846811; Homo sapiens): Directly and/or through the activation of p90RSK, ERK phosphorylates LKB-1 at Ser325 and Ser428. The phosphorylation of LKB-1 causes the dissociation of LKB-1 from AMPK, resulting in the impaired activation of AMPK.
22. ERK1/2 (protein family) up-regulates the activity of RPS6KA1 by phosphorylation at Ser221 (DHEKKAYsFCGTVEY).
  Evidence (PMID 9430688; Chlorocebus aethiops, COS cell): Several lines of evidence indicate that the mapkap-k1 isoforms are also activated by mapks in vivo via the ras-dependent protein kinase cascade that is triggered by growth factors or tumor-promoting phorbol esters, such as phorbol 12-myristate 13-acetate (pma). here we identify six sites in mapkap-k1a that become phosphorylated in transfected cos-1 cells. The inactive form of mapkap-k1a in unstimulated cells is partially phosphorylated at ser222 and ser733. Stimulation with phorbol 12-myristate 13-acetate induces the phosphorylation of thr360, ser364, thr574, and ser381 and increases the phosphorylation of ser222 and ser733.
23. AKT (protein family: AKT1, AKT2, AKT3) down-regulates FOXO (protein family) [nuclear factor] by phosphorylation at Thr24 (LPRPRSCtWPLPRPE), Thr32 (QSRPRSCtWPLPRPE), Ser197 (APRRRAAsMDSSSKL), Ser319 (TFRPRTSsNASTISG), Ser256 (SPRRRAAsMDNNSKF), Ser262 (TFRPRSSsNASSVST).
  Evidence (PMID 10377430; in vitro, CV-1 cell): Here we show that the activation of phosphatidylinositol 3 (PI3) kinase by extracellular growth factors induces phosphorylation, nuclear export, and transcriptional inactivation of FKHR1, a member of the FKHR subclass of the forkhead family of transcription factors. Protein kinase B (PKB)/Akt, a key mediator of PI3 kinase signal transduction, phosphorylated recombinant FKHR1 in vitro at threonine-24 and serine-253. Mutants FKHR1(T24A), FKHR1(S253A), and FKHR1(T24A/S253A) were resistant to both PKB/Akt-mediated phosphorylation and PI3 kinase-stimulated nuclear export.
  Evidence (PMID 21798082; Homo sapiens): Akt inactivates protein degradation by phosphorylating and thus repressing the transcription factors of the foxo family, and stimulates protein synthesis via the mammalian target of rapamycin (mtor) and glycogen synthase kinase 3b (gsk3b).
  Evidence (PMID 16272144; Homo sapiens): Foxo4 transcription factor, also referred to afx, contains three putative phosphorylation motif sites for protein kinase b (pkb), thr32, ser197, and ser262, and it is proposed that phosphorylated foxo4 stays in the cytosol and is imported to the nucleus through dephosphorylation to induce target gene expression
  Evidence (PMID 18394876; Homo sapiens): The phosphorylation of the two remaining akt-dependent sites inhibits foxo6 transcriptional activity
  Evidence (PMID 11237865; Homo sapiens): The transcription factor, forkhead in rhabdomyosarcoma (fkhr), is phosphorylated at three amino acid residues (thr-24, ser-256 and ser-319) by protein kinase b (pkb)alpha.Fkhr (forkhead in rhabdomyosarcoma), afx (all1 fused gene from chromosome x) and fkhrl1 (fkhr-like 1) are phosphorylated directly by pkb in cells, preventing them from stimulating gene transcription and leading to their exit from the nucleus
  Evidence (PMID 21620960; Homo sapiens): Akt phosphorylates members of the foxo factors (forkhead family of transcription factors), leading to binding of 14-3-3 proteins and cytoplasmic localisation. In particular, akt phosphorylates foxo1 on thr24, ser256 and ser319. Foxo 3alfa and foxo4 are phosphorylated on equivalent sites. In addition, phosphorylation of afx by protein kinase b inhibits its transcriptional activity.
24. AKT (protein family) destabilizes FOXO (protein family) [nuclear factor] by phosphorylation.
  Evidence (PMID 21440011; Homo sapiens): Phosphorylation of FoxOs by Akt inhibits transcriptional functions of FoxOs and contributes to cell survival, growth and proliferation.The PI3K/Akt signaling regulates cell proliferation and survival in part by phosphorylating FoxOs to promote their interaction with 14-3-3 protein that results in nuclear exclusion and eventual ubiquitin proteasome pathway (UPP)-dependent degradation of FoxOs
25. AKT (protein family) down-regulates the activity of FOXO (protein family) [nuclear factor] by phosphorylation at Ser253 (APRRRAVsMDNSNKY), Thr32 (QSRPRSCtWPLQRPE), Ser315 (DFRSRTNsNASTVSG).
  Evidence (PMID 19188143; Homo sapiens, breast cancer cell, prostate gland cancer cell, leukemia cell, glioblastoma cell): Akt-dependent phosphorylation of foxo3a (thr32, ser253, and ser315 for human foxo3) enhances foxo3a/14?3?3 Interaction and promotes foxo3a nuclear export to the cytoplasm, resulting in the repression of foxo3a transcriptional function
  Evidence (PMID 19188143; Homo sapiens, breast cancer cell, prostate gland cancer cell, leukemia cell, glioblastoma cell): Akt-dependent phosphorylation of foxo3a (thr32, ser253, and ser315 for human foxo3) enhances foxo3a/14-3-3 Interaction and promotes foxo3a nuclear export to the cytoplasm, resulting in the repression of foxo3a transcriptional function
26. AKT (protein family) down-regulates the activity of BAD by phosphorylation at Ser118 (GRELRRMsDEFVDSF).
  Evidence (PMID 9346240; Homo sapiens, neuron): Experiments in this study reveal that akt phosphorylates bad both in vitro and in vivo and that akt-mediated phosphorylation of bad effectively blocks bad induced cell death.[...] In addition, these findings implicate a particular phosphorylation site on bad, serine 136, in the suppression of bad-mediated death by akt.[...]The Phosphorylation of bad may lead to the prevention of cell death via a mechanism that involves the selective association of the phosphorylated forms of bad with 14-3-3 protein isoforms. Akt phosphorylates bad in vitro and in vivo we show that growth factor activation of the pi3'k/akt signaling pathway culminates in the phosphorylation of the bcl-2 family member bad, thereby suppressing apoptosis and promoting cell survival. Akt phosphorylates bad in vitro and in vivo erbb-mediated phosphorylation of bad by akt promotes survival by blocking the interaction of this pro-apoptotic molecule with bcl-2 and bcl-x proteins
27. AKT (protein family) down-regulates FOXO (protein family) [nuclear factor] by relocalization.
  Evidence (PMID 18423396; Mus musculus, MEF cell): Akt1/PKBalpha was found to be the major regulator of phosphorylation and nuclear export of FoxO1, whose presence in the nucleus strongly attenuates adipocyte differentiation
28. AKT (protein family) up-regulates the activity of MDM2 by phosphorylation at Ser166 (SSRRRAIsETEENSD), Ser186 (RQRKRHKsDSISLSF), Ser188 (RKRHKSDsISLSFDE).
  Evidence (PMID 15169778; Homo sapiens): Stabilization of mdm2 via decreased ubiquitination is mediated by protein kinase b/akt-dependent phosphorylation.
  Evidence (PMID 11504915; Homo sapiens): Mitogen-induced activation of phosphatidylinositol 3-kinase (pi3-kinase) and its downstream target, the akt/pkb serine-threonine kinase, results in phosphorylation of mdm2 on serine 166 and serine 186. Phosphorylation on these sites is necessary for translocation of mdm2 from the cytoplasm into the nucleus.Both akt expression and serum treatment induced phosphorylation of mdm2 at ser186.
  Evidence (PMID 15169778; Homo sapiens): Stabilization of mdm2 via decreased ubiquitination is mediated by protein kinase b/akt-dependent phosphorylationhere we show that pkb inhibits mdm2 self-ubiquitination via phosphorylation of mdm2 on ser(166) and ser(188)
29. AKT (protein family) up-regulates the activity of CREB1 [nuclear factor] by phosphorylation at Ser119 (EILSRRPsYRKILND).
  Evidence (PMID 9829964; Homo sapiens): The nuclear factor CREB stimulates the expression of cellular genes following its protein kinase A-mediated phosphorylation at Ser-133. Ser-133 phosphorylation, in turn, activates target gene expression by promoting recruitment of the co-activator CBP.  When overexpressed in serum-stimulated cells, Akt/PKB potently induced Ser-133 phosphorylation of CREB and promoted recruitment of CBP.
30. AKT (protein family) stabilizes CDKN1A by phosphorylation at Thr145 (QGRKRRQtSMTDFYH).
  Evidence (PMID 16982699; Homo sapiens): Whereas akt1 phosphorylates p21, inducing its release from cdk2 and cytoplasmic localization as previously described for akt, akt2 binds p21 in the region spanning the t145 site of p21, thus competing with phosphorylation by akt1 and inducing its accumulation in the nucleus. These distinct roles of akt/pkb isoforms in modulating proliferation and p21 have important implications for the development of drugs aimed at inhibiting cancer cell proliferation.[...] We next investigated if phosphorylation of p21-t145 interfered with akt2 binding. As shown in fig. ?Fig.8e8e (right lane), phosphorylation of p21 on t145 effectively prevented akt2 interaction.
31. AKT (protein family) up-regulates IKK-complex (complex) by phosphorylation.
  Evidence (PMID 19609947; Homo sapiens, thymoma cell): Although there are likely to be multiple levels of crosstalk between the pi3k-akt and nf-kb pathways, one mechanism has been attributed to direct phosphorylation of the amino acid residue t23 on ikb kinase alfa (ikkalfa) by akt, thereby leading to activation of this kinase upstream of nf-kb akt mediates ikkalpha phosphorylation at threonine 23 akt transiently associates in vivo with ikk and induces ikk activation. Akt mediates ikkalfa phosphorylation at threonine 23.Akt phosphorylates ikkalpha on t23, and this phosphorylation event is a prerequisite for the phosphorylation of p65 at s534 by ikkalpha and beta
32. AKT (protein family) down-regulates BRAF by phosphorylation at Ser364 (FGQRDRSsSAPNVHI), Ser428 (GPQRERKsSSSSEDR), Thr440 (EDRNRMKtLGRRDSS).
  Evidence (PMID 10869359; Homo sapiens): We show that phosphorylation of b-raf by akt occurs at multiple residues within its amino terminal regulatory domain, at both the conserved and unique phosphorylation sites. Akt phosphorylated b-raf on s364 and s428 to inactivate its kinase activity b-raf contains three akt consensus sites, table i. One site, ser364 is conserved with c-raf;however, two sites, ser428 and thr439, are unique to b-raf
33. RPS6K (protein family: RPS6KA5, RPS6KA4, RPS6KA3, RPS6KA2, RPS6KA1) down-regulates the activity of MTOR by phosphorylation at Thr2446 (NKRSRTRtDSYSAGQ).
  Evidence (PMID 15905173; Homo sapiens): Importantly, phosphorylation of mTOR by S6K1 occurs at threonine 2446/serine 2448. This region has been shown previously to be part of a regulatory repressor domain. These sites are also constitutively phosphorylated in the breast cancer cell line MCF7 carrying an amplification of the S6K1 geneit has been proposed that other inputs, in addition to phosphorylation of Thr-2446/Ser-2448 by S6K1, are part of the mechanism involved in inhibiting this repressor domain
34. MYC (Myc proto-oncogene protein) [nuclear factor] up-regulates Proliferation (phenotype) (indirect).
  Evidence (PMID 9552384; Homo sapiens): C-myc has emerged as one of the central regulators of mammalian cell proliferation.
35. TP53 (Cellular tumor antigen p53) [nuclear factor] increases the expression of MDM2 by transcriptional regulation (indirect).
  Evidence (PMID 7958853; Mus musculus): The p53 tumor suppressor protein trans-activates mdm2 itself, which is therefore considered a component of a p53 negative feedback loop.
36. TP53 [nuclear factor] up-regulates BAX by binding.
  Evidence (PMID 14963330; Homo sapiens): Tp53 directly activated the proapoptotic bcl-2 protein bax in the absence of other proteins to permeabilize mitochondria and engage the apoptotic program
  Evidence (PMID 16151013; Homo sapiens; Cytosolic p53): P53 also accumulates in the cytoplasm where it directly activates bax to promote mitochondrial outer membrane permeabilization.
37. TP53 [nuclear factor] up-regulates the activity of BAX by binding.
  Evidence (PMID 14963330; Homo sapiens): Tp53 directly activated the proapoptotic bcl-2 protein bax in the absence of other proteins to permeabilize mitochondria and engage the apoptotic program
38. TP53 [nuclear factor] increases the expression of BAX by transcriptional regulation.
  Evidence (PMID 7834749; Homo sapiens; Nuclear p53): Bax is a p53 primary-response gene, presumably involved in a p53-regulated pathway for induction of apoptosis
  Evidence (PMID 9122197; Homo sapiens): P53 can transcriptionally activate bax, a bcl-2 family member that promotes apoptosis
39. CREB1 (Cyclic AMP-responsive element-binding protein 1) [nuclear factor] down-regulates the activity of FOXO (protein family) [nuclear factor] by binding.
  Evidence (PMID 15126506; Homo sapiens): We provide evidence that the acetyltransferase creb-binding protein (cbp) binds foxo resulting in acetylation of foxo. This acetylation inhibits foxo transcriptional activity
40. CREB1 [nuclear factor] increases the expression of CTNNB1 by transcriptional regulation (indirect).
  Evidence (PMID 10775268; Xenopus laevis): Here we demonstrate that the closely related acetyltransferases p300 and cbp potentiate beta-catenin-mediated activation of the siamois promoter
41. CREB1 [nuclear factor] up-regulates Proliferation (phenotype) (indirect).
  Evidence (PMID 20660310; Mus musculus, lung): Beta-catenin/CBP-driven transcription is critical for maintenance of an undifferentiated/proliferative state
42. CREB1 [nuclear factor] increases the expression of CEBPB [nuclear factor] by transcriptional regulation (indirect).
  Evidence (PMID 14593102; Mus musculus, MEF cell): Expression of constitutively active CREB strongly activated C/EBPbeta promoter-reporter genes, induced expression of endogenous C/EBPbeta, and caused adipogenesis in the absence of the hormonal inducers normally required
43. CREB1 [nuclear factor] increases the expression of PKM by transcriptional regulation (indirect).
  Evidence (PMID 16308421; Homo sapiens): In fasted mammals, glucose homeostasis is maintained through induction of the camp response element-binding protein (creb) coactivator transducer of regulated creb activity 2 (torc2), which stimulates the gluconeogenic program in concert with the forkhead factor foxo1
44. CREB1 [nuclear factor] increases the expression of BCL2 by transcriptional regulation (indirect).
  Evidence (PMID 8816467; Homo sapiens, B-lymphocyte, RAMOS cell): Induction of bcl-2 expression by phosphorylated CREB proteins during B-cell activation and rescue from apoptosis
45. PDPK1 (3-phosphoinositide-dependent protein kinase 1) up-regulates the activity of AKT (protein family) by phosphorylation at Thr308 (KDGATMKtFCGTPEY).
  Evidence (PMID 12808134; Mus musculus): Akt1 and akt2 are phosphorylated and activated by the protein kinase pdk1 at thr-308 or thr-309, respectively, in the activation t-loop, and further activation occurs through phosphorylation at ser-473 or ser-474, respectively. In this paper, we demonstrate that this is indeed the case, and report the purification and initial characterization of a 3 phosphoinositide-dependent protein kinase, pdk1, which activates pkb by phosphorylating it at thr308. Akt is directly phosphorylated and activated by pdk1. Akt/pkb activation requires the phosphorylation of thr308 in the activation loop by the phosphoinositide-dependent kinase 1 (pdk1).
  Evidence (PMID 10226025; Rattus norvegicus, brain): Protein kinase B (PKB) is activated by phosphorylation of Thr308 and of Ser473. Thr308 is phosphorylated by the 3-phosphoinositide-dependent protein kinase-1 (PDK1) but the identity of the kinase that phosphorylates Ser473 (provisionally termed PDK2) is unknown.
  Evidence (PMID 9512493; Homo sapiens, muscle, skeletal muscle, myotube): The activation of PKBbeta and PKBamma by PDK11 was accompanied by the phosphorylation of the residues equivalent to Thr308 in PKBalpha, namely Thr309 (PKBbeta) and Thr305 (PKBgamma)
46. PDPK1 up-regulates RPS6KB1 by phosphorylation at Thr252 (HDGTVTHtFCGTIEY).
  Evidence (PMID 9445476; Homo sapiens): A regulatory link between p70s6k and pkb was demonstrated, as pdk1 was found to selectively phosphorylate p70s6k at thr229. More importantly, pdk1 activated p70s6k in vitro and in vivo, whereas the catalytically inactive pdk1 blocked insulin-induced activation of p70s6k. one of the most studied signalling events controlled by ptdins(3,4,5)p3, comprises the activation of a group of agc family protein kinases, including isoforms of protein kinase b (pkb)/akt, p70 ribosomal s6 kinase (s6k), serum- and glucocorticoid-induced protein kinase (sgk) and protein kinase c (pkc), which play crucial roles in regulating physiological processes relevant to metabolism, growth, proliferation and survival. Here, we review recent biochemical, genetic and structural studies on the 3-phosphoinositide-dependent protein kinase-1 (pdk1), which phosphorylates and activates the agc kinase members regulated by pi 3-kinase. We also discuss whether inhibitors of pdk1 might have chemotherapeutic potential in the treatment of cancers in which the pdk1-regulated agc kinases are constitutively activated.
47. PDPK1 up-regulates the activity of RPS6KA1 by phosphorylation at Ser221 (DHEKKAYsFCGTVEY).
  Evidence (PMID 10480933; Chlorocebus aethiops, COS-7 cell): Full-length RSK1, RSK2, and RSK3 Are Activated when Coexpressed with PDK1 in COS7 Cells. Ser221 phosphorylation is increased 2–3-fold during ERK-mediated activation of RSK1 in COS1 cells
48. KRAS (GTPase KRas) up-regulates PI3K (complex) by binding.
  Evidence (PMID 21779497; Homo sapiens): Grb2 binds and activates sos, which then activates ras, and this activates p110 independently of p85./it was also described that ras interacts with pi3k in a direct manner./lysine residue 227 is essential for the interaction of ras with pi3k phosphatidylinositol 3-kinase (pi3k) is one of the main effector pathways of ras, regulating cell growth, cell cycle entry, cell survival, cytoskeleton reorganization, and metabolism.
49. KRAS up-regulates the activity of BRAF by binding.
  Evidence (PMID 21779497; Homo sapiens): The raf family of proteins (raf-1, a-raf, and b-raf) is serine/threonine kinases that bind to the effector region of ras-gtp, thus inducing translocation of the protein to the plasma membrane. Once there, raf proteins are activated and phosphorylated by different protein kinases.
50. BCL2 (Apoptosis regulator Bcl-2) down-regulates Apoptosis (phenotype) (indirect).
  Evidence (PMID 1286168; Homo sapiens): Bcl-2 functions to inhibit apoptosis in a variety of in vitro and in vivo experiments, suggesting interference with a central mechanism of apoptosis
51. BCL2 down-regulates the activity of BAX by binding.
  Evidence (PMID 8183370; Homo sapiens, B-lymphocyte, lymphoma cell): Bcl-2 has the unique oncogenic role of extending cell survival by inhibiting a variety of apoptotic deaths. Bcl-2 exerts its action through heterodimerization with bax.
52. PKM (Pyruvate kinase PKM) up-regulates STAT3 by phosphorylation at Tyr705 (DPGSAAPyLKTKFIC).
  Evidence (PMID 22306293; Homo sapiens): Pkm2 activates transcription of mek5 by phosphorylating stat3 at y705. pkm2 regulates mek5 transcription via activation of stat3
53. BRAF (Serine/threonine-protein kinase B-raf) up-regulates MEK1/2 (protein family) by phosphorylation.
  Evidence (PMID 8668348; Homo sapiens): We show that, consequently, b-raf interacts with mek-1 and mek-2 with a better affinity than does c-raf-1, thus strengthening the notion that b-raf is a stronger mek activator than c-raf-l.
54. BRAF up-regulates the activity of MEK1/2 (protein family) by phosphorylation.
  Evidence (PMID 21900390; Homo sapiens): BRAFV600E has been shown to initiate thyroid follicular cell transformation. The BRAFV600E mutation disrupts the hydrophobic interaction, enabling the BRAF kinase to fold into a catalytically active formation, resulting in an almost 500-fold increase in kinase activity. Mutant BRAF can dimerize and activate MEK without Ras activation.
  Evidence (PMID 8413257; in vitro): Raf-1 phosphorylation of MEK activated it, as judged by its ability to stimulate the phosphorylation of myelin basic protein by glutathione S-transferase-ERK1.
55. BAX (Apoptosis regulator BAX) up-regulates Apoptosis (phenotype) (indirect).
  Evidence (PMID 23567751; Homo sapiens): The mitochondrial pathway of apoptosis proceeds when the outer mitochondrial membrane (OMM) is compromised by the pro-apoptotic BCL-2 family members, BAK and BAX. Once activated, BAK and BAX form proteolipid pores in the OMM leading to mitochondrial outer membrane permeabilization (MOMP), and the release of inner membrane space proteins, such as cytochrome c, which promotes caspase activation.
56. BAX down-regulates the activity of BCL2 by binding.
  Evidence (PMID 8358790): Bax shows extensive amino acid homology with Bcl-2 and forms homodimers and heterodimers with Bcl-2 in vivo. When Bax predominates, programed cell death is accelerated, and the death repressor activity of Bcl-2 is countered.
57. RPS6KA1 (Ribosomal protein S6 kinase alpha-1) down-regulates GSK3B by phosphorylation at Ser9 (SGRPRTTsFAESCKP).
  Evidence (PMID 11584304; Homo sapiens): S6k then phosphorylates the same serine residue on gsk3 that is targeted by pkb/akt (fig. 1), thereby inhibiting its activity.
58. RPS6KA1 up-regulates the activity of CREB1 [nuclear factor] by phosphorylation at Ser119 (EILSRRPsYRKILND).
  Evidence (PMID 10558990; Homo sapiens): The rsks phosphorylate the trascription factor creb at serine 133 to promote cell survival.
59. RPS6KA1 down-regulates the activity of STK11 by phosphorylation at Ser428 (SSKIRRLsACKQQ).
  Evidence (PMID 25846811; Homo sapiens, leukemia cell): Negative regulation of the LKB1/AMPK pathway by ERK in human acute myeloid leukemia cellsBRAFV600E activates downstream molecules, including ERK and p90 ribosomal S6 kinase (RSK), and leads to the phosphorylation of LKB-1 at Ser428 by these kinases. This cascade results in the dissociation of LKB1 from AMPK.
60. STK11 (Serine/threonine-protein kinase STK11) up-regulates the activity of AMPK (complex) by phosphorylation.
  Evidence (PMID 14976552; in vitro): We recently demonstrated that the LKB1 tumour suppressor kinase, in complex with the pseudokinase STRAD and the scaffolding protein MO25, phosphorylates and activates AMP_activated protein kinase (AMPK).
61. IKK-complex (complex: IKBKB, CHUK, IKBKG) up-regulates NfKb-p65/p50 (complex) [nuclear factor] by phosphorylation.
  Evidence (PMID 15489227; Homo sapiens): Chromatographic fractionation of cell extracts allowed the identification of two distinct enzymatic activities phosphorylating ser-536. Peak 1 represents an unknown kinase, whereas peak 2 contained ikkalpha, ikkbeta, ikkepsilon, and tbk1. collectively, our results provide evidence for at least five kinases that converge on ser-536 of p65 and a novel function for this phosphorylation site in the recruitment of components of the basal transcriptional machinery to the interleukin-8 promoter.
62. CyclinE/CDK2 (complex: CCNE2, CDK2) up-regulates Proliferation (phenotype) (indirect).
  Evidence (PMID 21524151; Homo sapiens): In its hypophosphorylated state, pRb binds transcription factors of the E2F family which are required for cell cycle progression. As the level of CyclinD/Cdk4/6 complexes increases, pRb becomes phosphorylated and progression through G1 occurs. At a critical level of phosphorylation, E2F is released from pRb. This activates the transcription of CyclinE which complexes with Cdk2 to fully release pRb repression by further phosphorylation, establishing a positive feedback loop. E2F further promotes the transcription of S-phase genes. Thus, CyclinD/Cdk4/6 and CyclinE/Cdk2 together regulate S-phase entry via phosphorylating pRb, which controls pRb binding to E2F
63. CyclinE/CDK2 (complex) down-regulates the activity of RB1 by phosphorylation at Ser608 (TAADMYLsPVRSPKK).
  Evidence (PMID 10207050; C-33A cell): In the present assay, ΔP3,4HA repressed E2F-mediated transcription similarly to wild-type pRB, suggesting that phosphorylation at other sites on ΔP3,4HA can disrupt its interaction with E2F and that these two sites are not sufficient to regulate E2F binding on DNA. This result is consistent with another report which showed that mutation of the human sites 8 and 9 (human Ser608 and Ser612) repressed E2F-mediated transcription to the same level as wild-type pRB (2).   Surprisingly, no one CDK site regulated the interaction of pRB with E2F when E2F was bound to DNA. Instead, disruption of transcriptional repression resulted from accumulation of phosphate groups on the RB molecule.
64. CEBPB (CCAAT/enhancer-binding protein beta) [nuclear factor] increases the expression of S100A9 by transcriptional regulation.
  Evidence (PMID 9706399; Homo sapiens, THP-1 cell): Among several known transcription factor binding motifs, nuclear protein(s) of VD3-treated HL-60 cells and THP-1 cells bound to the CCAAT/enhancer binding protein (C/EBP)-binding motif that was located in the upstream region of the MRP14 gene (-81), as evidenced by the competitive gel mobility-shift assay. Thus, it was concluded that C/EBP alpha and -beta were able to bind to the C/EBP motif, and that C/EBP alpha bound to the motif in THP-1 cells and C/EBP beta bound to that in the VD3-treated HL-60 cells.
65. AP1 (complex: FOS, JUN) [nuclear factor] up-regulates Proliferation (phenotype) (indirect).
  Evidence (PMID 9878062; Homo sapiens): AP‐1 proteins, including c‐Fos and c‐Jun, are prominent nuclear targets of growth factor induced signaling, making AP‐1 a candidate nuclear effector of growth factor induced proliferation.
66. S100A9 (Protein S100-A9) up-regulates the activity of TLR4 [receptor] by binding.
  Evidence (PMID 28137827; Homo sapiens): RAGE and TLR4 are well-characterized S100A8 and S100A9 receptors and expressed in AML cells. S100A9 binds to TLR4 and induces signaling pathways,promoting leukemic cell differentiation and proliferation arrest. Binding of S100A9 to TLR4 stimulates the phosphorylation of JNK, ERK1/2, and p38 MAPK, which leads to the activation of c-Jun, CREB, and NF-kB.
67. AMPK (complex: PRKAB2, PRKAG1, PRKAA2, PRKAA1, PRKAG3, PRKAG2, PRKAB1) up-regulates the activity of MTOR by phosphorylation at Ser1261 (PMKKLHVsTINLQKA).
  Evidence (PMID 31186373; Mus musculus, MEF cell): AMPK directly activates mTORC2 to promote cell survival during acute energetic stress. AMPK associates with and phosphorylates mTOR within mTORC2., these data indicate that AMPK phosphorylates mTOR on Ser1261 within mTORC2, an event that correlates with increased mTORC2 autophosphorylation and downstream signaling.
68. AMPK (complex) up-regulates the activity of MAPK14 (indirect).
  Evidence (PMID 20660302; Mus musculus): P38 MAPK mediates the effect of AMPK on Gr induced transcriptional activity
69. AMPK (complex) up-regulates the activity of FOXO (protein family) [nuclear factor] by phosphorylation at Ser399 (DNITLPPsQPSPTGG).
  Evidence (PMID 17711846; Homo sapiens, HEK-293 cell): Phosphorylation by AMPK leads to the activtion of FOXO3 transcriptional activity without affecting FOXO3 subcellular localization.
70. TLR4 (Toll-like receptor 4) [receptor] up-regulates the activity of MAPK14 by phosphorylation.
  Evidence (PMID 28137827; Homo sapiens): Binding of S100A9 to TLR4 stimulates the phosphorylation of JNK, ERK1/2, and p38 MAPK, which leads to the activation of c-Jun, CREB, and NF-κB. Activation of neutrophils by S100A9 also proceeds via p38 MAPK, JNK, and ERK1/2 phosphorylation.
71. TLR4 [receptor] up-regulates the activity of ERK1/2 (protein family) by phosphorylation.
  Evidence (PMID 28137827; Homo sapiens): Binding of S100A9 to TLR4 stimulates the phosphorylation of JNK, ERK1/2, and p38 MAPK, which leads to the activation of c-Jun, CREB, and NF-κB. Activation of neutrophils by S100A9 also proceeds via p38 MAPK, JNK, and ERK1/2 phosphorylation.
72. TLR4 [receptor] up-regulates the activity of JNK (protein family) by phosphorylation.
  Evidence (PMID 28137827; Homo sapiens): Binding of S100A9 to TLR4 stimulates the phosphorylation of JNK, ERK1/2, and p38 MAPK, which leads to the activation of c-Jun, CREB, and NF-κB. Activation of neutrophils by S100A9 also proceeds via p38 MAPK, JNK, and ERK1/2 phosphorylation.
73. JNK (protein family: MAPK8, MAPK9, MAPK10) up-regulates the activity of AP1 (complex) [nuclear factor] by binding.
  Evidence (PMID 24315690; Homo sapiens): In addition to the possible regulation of the transcription factor c-Jun by phosphorylation via the c-Jun N-terminal kinase (JNK) or the kinases ERK1, ERK2 and GSK3β, further signaling pathways lead to an up-regulation of c-Jun protein and thus AP-1 activity
74. JNK (protein family) up-regulates the activity of BCL2 by phosphorylation at Ser70 (RDPVARTsPLQTPAA).
  Evidence (PMID 11323415; in vitro): JNK1 directly phosphorylates Bcl2 at Ser70 in vitro and co-localizes with Bcl2 in mitochondrial membranes in vivo.

Genes: AKT1, AKT2, AKT3, ATM, ATR, BAD, BAX, BCL2, BRAF, CCNE2, CDK2, CDKN1A, CEBPB, CHEK1, CHEK2, CHUK, CREB1, CTNNB1, DEPTOR, EEF1A1, FLT3, FOS, FOXO1, FOXO3, FOXO4, FOXO6, GRB10, GSK3B, H2AX, IKBKB, IKBKG, JUN, KRAS, MAP2K1, MAP2K2, MAPK1, MAPK10, MAPK14, MAPK3, MAPK8, MAPK9, MAPKAPK2, MDM2, MLST8, MTOR, MYC, NFKB1, NFKBIA, NOTCH1, PARP1, PDPK1, PIK3CA, PIK3R1, PIM1, PKM, PRKAA1, PRKAA2, PRKAB1, PRKAB2, PRKACA, PRKACB, PRKACG, PRKAG1, PRKAG2, PRKAG3, PRR5, PTPN11, RAD51, RB1, RELA, RICTOR, RPS6KA1, RPS6KA2, RPS6KA3, RPS6KA4, RPS6KA5, RPS6KB1, S100A9, STAT3, STAT5A, STK11, TLR4, TP53, XPO1

Pathway: FLT3-ITD signaling (part 2 of 2)
SIGNOR pathway: SIGNOR-FIS